(2Z,6Z,10Z,14Z,18Z,22Z,26Z,30Z,34E)-Decaprenyl diphosphate (cpd19587) in ModelSEED biochemistry

formula C50H82O7P2, charge -2, mass 858.0; SMILES CC(C)=CCC/C(C)=C/CC/C(C)=C\CC/C(C)=C\CC/C(C)=C\CC/C(C)=C\CC/C(C)=C\CC/C(C)=C\CC/C(C)=C\CC/C(C)=C\COP(=O)([O-])OP(=O)([O-])O; InChIKey FSCYHDCTHRVSKN-DJNGBRKISA-L

Synonyms: mono-trans,octa-cis-decaprenyl diphosphate; omega, mono-E,octa-Z-decaprenyl diphosphate; omega, mono-E,poly-Z-decaprenyl diphosphate; omega, mono-trans,octa-cis-decaprenyl diphosphate; omega, mono-trans,poly-cis-decaprenyl diphosphate

KEGG C18321; MetaCyc CPD-11984; ChEBI 87356

Formed in:
- 7 Isopentenyldiphosphate + (2Z,6E)-Farnesyl diphosphate => 7 PPi + (2Z,6Z,10Z,14Z,18Z,22Z,26Z,30Z,34E)-Decaprenyl diphosphate (rxn16106, EC 2.5.1.86)
- 4 H2O + 2 [N-acetylglucosamine-N-acetylmuramoyl-L-alanyl-D-glutamyl-L-lysyl-D-alanyl-D-alanine]2 diphospho-decaprenyl <=> 4 D-Alanine + (2Z,6Z,10Z,14Z,18Z,22Z,26Z,30Z,34E)-Decaprenyl diphosphate + a peptidoglycan with L,D cross-links  (mycobacteria) (rxn21326)
- 4 H2O + 2 [N-acetylglucosamine-N-acetylmuramoyl-L-alanyl-D-glutamyl-L-lysyl-D-alanyl-D-alanine]2 diphospho-decaprenyl <=> 4 D-Alanine + (2Z,6Z,10Z,14Z,18Z,22Z,26Z,30Z,34E)-Decaprenyl diphosphate + a peptidoglycan with D,D cross-links  (mycobacteria) (rxn21327)
- 2 GlcNAc-(1->4)-MurNAc-pentapeptide-diphospho-decaprenol <=> H+ + (2Z,6Z,10Z,14Z,18Z,22Z,26Z,30Z,34E)-Decaprenyl diphosphate + [N-acetylglucosamine-N-acetylmuramoyl-L-alanyl-D-glutamyl-L-lysyl-D-alanyl-D-alanine]2 diphospho-decaprenyl (rxn21617, EC 2.4.1.129)
Consumed in:
- H2O + (2Z,6Z,10Z,14Z,18Z,22Z,26Z,30Z,34E)-Decaprenyl diphosphate => Phosphate + H+ + Decaprenol phosphate (rxn21321, EC 3.6.1.-)
- (2Z,6Z,10Z,14Z,18Z,22Z,26Z,30Z,34E)-Decaprenyl diphosphate => GlcNAc-(1->4)-MurNAc-pentapeptide-diphospho-decaprenol (rxn60443)